Linker for activation of T-cells family member 1 (LAT, UniProt O43561)

Organism: Homo sapiens

Function:
Required for TCR (T-cell antigen receptor)- and pre-TCR- mediated signaling, both in mature T-cells and during their development. Involved in FCGR3 (low affinity immunoglobulin gamma Fc region receptor III)-mediated signaling in natural killer cells and FCER1 (high affinity immunoglobulin epsilon receptor)-mediated signaling in mast cells. Couples activation of these receptors and their associated kinases with distal intracellular events such as mobilization of intracellular calcium stores, PKC activation, MAPK activation or cytoskeletal reorganization through the recruitment of PLCG1, GRB2, GRAP2, and other signaling molecules

Reactions it takes part in:
High affinity immunoglobulin epsilon receptor + Tyrosine-protein kinase SYK => GRB2-associated-binding protein 2 + 1-phosphatidylinositol 4,5-bisphosphate phosphodiesterase gamma-1 + Phosphatidylinositol 3-kinase + Lymphocyte cytosolic protein 2 + Guanine nucleotide exchange factor VAV3 + Linker for activation of T-cells family member 1
Linker for activation of T-cells family member 1 => Growth factor receptor-bound protein 2

Regulation:
Tyrosine-protein kinase ZAP-70 activates (+) Linker for activation of T-cells family member 1